Reaction: NADP+ + Reduced trypanothione <-> H+ + NADPH + Oxidized trypanothione (SABIO-RK)

Trypanosoma congolense: trypanothione-disulfide reductase (EC 1.8.1.12), TPR (P13110). Source: Molecular studies on trypanothione reductase, a target for antiparasitic drugs (PMID 1957352).
  - H+ + Oxidized trypanothione + NADPH => NADP+ + Reduced trypanothione
  values for mutant E18A/W21R/M113N/A343R, pH 6.6, 25.0 °C: kcat/Km(Oxidized trypanothione) 516.7 M^-1 s^-1
Trypanosoma congolense: trypanothione-disulfide reductase (EC 1.8.1.12), TPR (P13110). Source: Mutational analysis of parasite trypanothione reductase: acquisition of glutathione reductase activity in a triple mutant (PMID 2007114).
  - NADPH + Oxidized trypanothione + H+ => NADP+ + Reduced trypanothione; rate law Ping Pong; recombinant; pH 6.6, 25 °C; concentration(NADPH) 0.00015 M, Km(Oxidized trypanothione) 1.8e-05 M, kcat/Km(Oxidized trypanothione) 8.417e+06 M^-1 s^-1, kcat 151.7 s^-1
  - NADPH + H+ + Oxidized trypanothione => NADP+ + Reduced trypanothione
  - NADPH + H+ + Oxidized trypanothione => Reduced trypanothione + NADP+
  - Oxidized trypanothione + H+ + NADPH => NADP+ + Reduced trypanothione
  - H+ + Oxidized trypanothione + NADPH => Reduced trypanothione + NADP+
  - NADPH + Oxidized trypanothione + H+ => NADP+ + Reduced trypanothione
  - H+ + Oxidized trypanothione + NADPH => Reduced trypanothione + NADP+; rate law Ping Pong; recombinant; pH 7.8, 25 °C; kcat/Km(Oxidized trypanothione) 3.533e+06 M^-1 s^-1, Km(Oxidized trypanothione) 2.5e-05 M, kcat 88.33 s^-1, concentration(NADPH) 0.00015 M
  - H+ + Oxidized trypanothione + NADPH => NADP+ + Reduced trypanothione
  - Oxidized trypanothione + H+ + NADPH => Reduced trypanothione + NADP+